COL14A1: innate immunity interactions
Curated in InnateDB. Organism: Homo sapiens.

- APP interacts with COL14A1 (physical association). protein array, PMID 21832049
- COL14A1 interacts with CREB1 (physical association; COL14A1 dna). chromatin immunoprecipitation array, lymphocyte, chronic myeloid leukemia cell line, PMID 18160048